Operon: yaeP-rof
Species: Escherichia coli K-12 MG1655
Database: RegulonDB 14.5
Location: 213678-214125, reverse strand
Promoter sequences: the transcription start is the capital letter

Genes in order:
1. yaeP (b4406): PF06786 family protein YaeP
2. rof (b0189): modulator of Rho-dependent transcription termination

Transcription units:
- yaeP, rof, from promoter yaePp, start -62 from yaeP, sequence gtgcagttgcggcgctgatattgcagaaatgagtgtggtatagtcaccttgcgaaacagaGtttatcttcgtaggcttaga; repressed by CRP-cyclic-AMP. Weak evidence.
